Automatic matches of the figure's words to Homo sapiens gene names (unchecked): MLST8, MTOR, DEPTOR, TTI1, RICTOR

Caption: Schematic diagram of mTORC1 and mTORC2 structures. TORC1 and mTORC2 share components mTOR, mLST8, DEPTOR, and Tti1/Tel2 complex. mTORC1-specific subunits include PRAS40 and RAPTOR. mTORC2-specific proteins include RICTOR, PROTOR 1/2, and mSIN1.
Paper: mTOR Signaling Pathway and Gut Microbiota in Various Disorders: Mechanisms and Potential Drugs in Pharmacotherapy. Yuan Gao, et al. Int J Mol Sci. 2023 Jul;24(14):11811. PMC10380532, F2
Pathway figure: mTOR Signaling Pathway and Gut Microbiota in Various Disorders: Mechanisms and Potential Drugs in Pharmacotherapy
